Organism: Escherichia coli K-12 MG1655
EC: 6.1.1.6
Location: Cytoplasm
General function: Involved in nucleotide binding
Specific function: ATP + L-lysine + tRNA(Lys) = AMP + diphosphate + L-lysyl-tRNA(Lys)

Pathways:
Aminoacyl-tRNA biosynthesis (ec00970)

Reactions:
Adenosine triphosphate + L-Lysine + tRNA(Lys) <=> Adenosine monophosphate + Pyrophosphate + L-Lysyl-tRNA
Adenosine triphosphate + L-Lysine + tRNA(Lys) => Adenosine monophosphate + L-Lysine-tRNA (Lys) + Pyrophosphate
Adenosine triphosphate + L-Lysine + tRNA(Lys) => Adenosine monophosphate + Pyrophosphate + L-lysyl-tRNA(Lys)

Metabolites:
Adenosine monophosphate; Adenosine triphosphate; L-Lysine; L-Lysyl-tRNA; Pyrophosphate

Gene Ontology:
Component: cell part; cytoplasm; intracellular part
Function: adenyl nucleotide binding; adenyl ribonucleotide binding; aminoacyl-tRNA ligase activity; ATP binding; binding; catalytic activity; ligase activity; ligase activity, forming aminoacyl-tRNA and related compounds; ligase activity, forming carbon-oxygen bonds; lysine-tRNA ligase activity; nucleic acid binding; nucleoside binding; nucleotide binding; purine nucleoside binding
Process: biosynthetic process; cellular macromolecule biosynthetic process; cellular macromolecule metabolic process; lysyl-tRNA aminoacylation; macromolecule biosynthetic process; macromolecule metabolic process; metabolic process; ncRNA metabolic process; RNA metabolic process; translation; tRNA aminoacylation; tRNA aminoacylation for protein translation; tRNA metabolic process

References:
PMID 9278503, PMID 7473706, PMID 16738553, PMID 2456575, PMID 2183178

Protein: Lysyl-tRNA synthetase (lysS, b2890, UniProt P0A8N3); also called Lysine--tRNA ligase, LysRS